Pathway figure: Schematic model of the three apoptosis signaling pathways
Paper: A Computational Model for Investigating Tumor Apoptosis Induced by Mesenchymal Stem Cell-Derived Secretome. Melisa Hendrata, et al. Comput Math Methods Med. 2016;2016:4910603. PMC5120213, F1
Automatic matches of the figure's words to Homo sapiens gene names (unchecked): MSC, ATR, BID, CASP8, CASP10, BAX, CASP9, CASP3

Caption: A schematic model of the three apoptosis signaling pathways. (1) The extrinsic pathway mediated by death receptors, (2) the intrinsic pathway centered on mitochondria, and (3) the perforin pathway induced by granzyme B. Each pathway activates its own initiator caspase (casp 8, 9, and 10) which in turn will activate the executioner caspase 3. A solid arrow indicates activation or upregulation, while a line terminated by a bar indicates inhibition or downregulation. The arrows with broken red lines indicate the cross-talk between these pathways.
